A biosynthetic gene cluster
Organism: Aspergillus nanangensis (NCBI taxon 2582783)
Biosynthetic class: PKS
Locus: MN200101.1, positions 1-51887
Annotation: completeness unknown, quality questionable.

Genes, in cluster order
- FE257_006538 (QGW49091.1): hypothetical protein
- FE257_006539 (QGW49092.1): hypothetical protein
- FE257_006540 (QGW49094.1): putative oxidoreductase. predicted role: biosynthetic, additional; domain order PKS_ER
- FE257_006541 (QGW49095.1): putative polyketide synthase. predicted role: biosynthetic; domain order PKS_KS(Iterative-KS) - PKS_AT - PKS_DH - PKS_ER - PKS_KR - PKS_PP
- FE257_006542 (QGW49093.1): putative drimane synthase
- FE257_006543 (QGW49096.1): putative FAD-binding oxidoreductase. predicted role: biosynthetic, additional
- FE257_006544 (QGW49097.1): putative cytochrome P450. predicted role: biosynthetic, additional; domains p450
- FE257_006545 (QGW49098.1): putative hydrolase. predicted role: biosynthetic, additional; domains Abhydrolase_6
- FE257_006546 (QGW49099.1): putative short-chain dehydrogenase. predicted role: biosynthetic, additional; domain order PKS_KR
- FE257_006547 (QGW49100.1): putative cytochrome P450. predicted role: biosynthetic, additional; domains p450
- FE257_006548 (QGW49101.1): hypothetical protein
- FE257_006549 (QGW49102.1): hypothetical protein
- FE257_006550 (QGW49103.1): hypothetical protein

References: PMID 31807198, doi:10.3762/bjoc.15.256

This cluster makes nanangenine A, nanangenine B, nanangenine C (MIBiG BGC0002731).

Compounds
- nanangenine A: SMILES CC1(C)CC[C@@H](O)[C@@]2(C)[C@H]1[C@H](O)C=C1COC(=O)[C@@]12O; bioactivity: antibacterial at 100.0 µg/mL, cytotoxic at 100.0 µg/mL; database ids npatlas:NPA027144
- nanangenine B: bioactivity: antibacterial at 62.0 µg/mL, cytotoxic at 38.0 µg/mL
- nanangenine C: bioactivity: antibacterial at 5.7 µg/mL, cytotoxic at 4.1 µg/mL